MNXR162432: Epoxyqueuosine reductase trnahis

Reaction: L Histidyl tRNA His queuosine34 (MNXM1094314) + NAD(+) (MNXM8) + H2O (WATER) = L Histidyl tRNA His epoxyqueuosine34 (MNXM1094315) + NADH (MNXM10)
Not balanced or not checked.
Compounds:
- L Histidyl tRNA His queuosine34 (MNXM1094314; biggM:trnahisq)
- NAD(+) (MNXM8; chebi:57540), C21H26N7O14P2, charge -1, SMILES NC(=O)C1=CC=C[N+]([C@@H]2O[C@H](COP(=O)([O-])OP(=O)([O-])OC[C@H]3O[C@@H](N4C=NC5=C4N=CN=C5N)[C@H](O)[C@@H]3O)[C@@H](O)[C@H]2O)=C1
- H2O (WATER; mnx:WATER), H2O, charge 0, SMILES [H]O[H]
- L Histidyl tRNA His epoxyqueuosine34 (MNXM1094315; biggM:trnahisqo)
- NADH (MNXM10; chebi:57945), C21H27N7O14P2, charge -2, SMILES NC(=O)C1=CN([C@@H]2O[C@H](COP(=O)([O-])OP(=O)([O-])OC[C@H]3O[C@@H](N4C=NC5=C4N=CN=C5N)[C@H](O)[C@@H]3O)[C@@H](O)[C@H]2O)C=CC1

The same reaction in each source database:
- BiGG QOR1 (Epoxyqueuosine reductase trnahis): H2O H2O + Nicotinamide adenine dinucleotide + L Histidyl tRNA His  queuosine34 = H+ + Nicotinamide adenine dinucleotide - reduced + L Histidyl tRNA His  epoxyqueuosine34
